MNXR129578: 1-phosphatidylinositol-4-phosphate 5-kinase

Reaction: 2 H(+) + 2 ATP + 2 1-Phosphatidyl-1D-myo-inositol 3-phosphate = 2 ADP + 1-Phosphatidyl-1D-myo-inositol 3,5-bisphosphate + 1-Phosphatidyl-D-myo-inositol 4,5-bisphosphate
Mass and charge balanced.
Compounds:
- H(+) (MNXM1; mnx:PROTON), H, charge 1, SMILES [H+]
- ATP (MNXM3; chebi:30616), C10H12N5O13P3, charge -4, SMILES NC1=NC=NC2=C1N=CN2[C@@H]1O[C@H](COP(=O)([O-])OP(=O)([O-])OP(=O)([O-])[O-])[C@@H](O)[C@H]1O
- 1-Phosphatidyl-1D-myo-inositol 3-phosphate (MNXM726041; sabiorkM:7392), C11H18O16P2*2, charge 0, SMILES [*]C(=O)OCC(COP(=O)(O)OC1C(O)C(O)C(O)C(OP(=O)(O)O)C1O)OC([*])=O
- ADP (MNXM40333; chebi:456216), C10H12N5O10P2, charge -3, SMILES NC1=NC=NC2=C1N=CN2[C@@H]1O[C@H](COP(=O)([O-])OP(=O)([O-])[O-])[C@@H](O)[C@H]1O
- 1-Phosphatidyl-1D-myo-inositol 3,5-bisphosphate (MNXM731562; sabiorkM:13618), C11H19O19P3*2, charge 0, SMILES [*]C(=O)OCC(COP(=O)(O)OC1C(O)C(OP(=O)(O)O)C(O)C(OP(=O)(O)O)C1O)OC([*])=O
- 1-Phosphatidyl-D-myo-inositol 4,5-bisphosphate (MNXM732417; sabiorkM:7456), C11H19O19P3*2, charge 0, SMILES [*]C(=O)OCC(COP(=O)(O)OC1C(O)C(O)C(OP(=O)(O)O)C(OP(=O)(O)O)C1O)OC([*])=O
EC numbers: 2.7.1.68 (1-phosphatidylinositol-4-phosphate 5-kinase)

The same reaction in each source database:
- SABIO-RK 10274: 2 ATP + 2 1-Phosphatidyl-1D-myo-inositol 3-phosphate = 2 ADP + 1-Phosphatidyl-1D-myo-inositol 3,4-bisphosphate + 1-Phosphatidyl-1D-myo-inositol 3,5-bisphosphate
